Organism: Tolumonas auensis (strain DSM 9187 / NBRC 110442 / TA 4)

Sub-pathway: L-valine from pyruvate
Step 2 of 4: Ketol-acid reductoisomerase (NADP(+)), gene ilvC (Tola_0279), UniProt C4L8N9, EC 1.1.1.86
  (2R)-2,3-dihydroxy-3-methylbutanoate + NADP(+) = (2S)-2-acetolactate + NADPH + H(+) [RHEA:22068]
  (2R,3R)-2,3-dihydroxy-3-methylpentanoate + NADP(+) = (S)-2-ethyl-2-hydroxy-3-oxobutanoate + NADPH + H(+) [RHEA:13493]
  Cofactors: Mg(2+)
  Function: Involved in the biosynthesis of branched-chain amino acids (BCAA). Catalyzes an alkyl-migration followed by a ketol-acid reduction of (S)-2-acetolactate (S2AL) to yield (R)-2,3-dihydroxy-isovalerate. In the isomerase reaction, S2AL is rearranged via a Mg-dependent methyl migration to produce 3-hydroxy-3-methyl-2-ketobutyrate (HMKB). In the reductase reaction, this 2-ketoacid undergoes a metal-dependent reduction by NADPH to yield (R)-2,3-dihydroxy-isovalerate.
  Evidence for the pathway: by sequence model
Step 3 of 4: Dihydroxy-acid dehydratase, gene ilvD (Tola_3093), UniProt C4LDS1, EC 4.2.1.9
  (2R)-2,3-dihydroxy-3-methylbutanoate => 3-methyl-2-oxobutanoate + H2O [RHEA:24809]
  (2R,3R)-2,3-dihydroxy-3-methylpentanoate => (S)-3-methyl-2-oxopentanoate + H2O [RHEA:27694]
  Cofactors: [2Fe-2S] cluster, Mg(2+)
  Evidence for the pathway: by sequence model

Pathway: L-valine biosynthesis (amino-acid biosynthesis) in Tolumonas auensis (strain DSM 9187 / NBRC 110442 / TA 4).
